GINsim logical model, repository ozlembahar/devo-logic: Egfr-Hh-Wg-layout-multilevel

Publication: PMID 7559490, PMID 9182757, PMID 9809073, PMID 8033205, PMID 8047146

Four activating ligands, Spitz, Keren, Gurken and Vein have been identified for drosophila EGF 
receptors, called DER. Spitz (SPI) is the major ligand and is involved in most situations where the pathway is activated. Keren plays a minor, redundant role, while Gurken is used exclusively during oogenesis. 
These ligands are produced as inactive transmembrane precursors, which are retained in the 
endoplasmic reticulum and needed to processed by the chaperone protein Star. Processed ligands are directed into another compartment where they encounter Rhomboid (RHO) serine proteases, which cleave the ligand precursors within the transmembrane domain to release the active, secreted ligand form. RHO also cleaves and inactivates Star, attenuating the level of cleaved ligand that is produced. The fourth ligand, Vein, is produced as a secreted molecule, which is a weaker activating ligand used either to enhance signalling by other ligands or in specific situations such as muscle patterning. Binding of ligands to DER leads to dimerization and triggering of the canonical DRK/SOS/RAS/RAF/DSOR1/Rolled pathway. DRK(SH2-domain-containing protein) recruits SOS (Son of sevenless, a guanine nucleotide exchange factor) to catalyze the exchange of RAS bound GDP for GTP exchange, thereby activating RAS. RAS then promotes the activation of RAF, leading to DSOR1 activation, and eventually to Rolled (RL) activation. RL inactivates transcriptional co-repressors, such as Aop, and activates transcription factors, such as Pointed (PNT) (O'Neill et al., 1994; Brunner et al., 1994). The transcriptional activator PNT is a the major effector of the pathway. The protein Anterior open (AOP) is a constitutive repressor, which competes for PNT binding sites and can be removed from the nucleus and degraded upon phosphorylation by MAP kinases. 
AOS (Argos), STY (Sprouty) and KEK (Kekkon) are inducible repressive elements involved in 
negative feedbacks. AOS is a secreted molecule, which sequesters the ligand SPI (Spitz). STY acts downstream of DER, but upstream of RAS and RAF, by recruiting GAP1 and blocking the ability of DRK to bind to its positive effector. KEK is a transmembrane protein forming a non-functional heterodimer with the receptor. 
Constitutively expressed, CBL (E3 ligase) modulates DER signalling by recognizing activated, 
internalized receptor molecules and inducing their ubiquitination and degradation. CBL may also enhance the endocytosis of DER, following ligand binding. Modulation of DER signalling by CBL has been reported only in the follicle cells, which receive the Gurken signal from the oocyte (Levkowitz et al., 1999; Yokouchi et al., 1999; Waterman et al., 2000; Pai et al., 2000). 
Our logical model represents a cell receiving different combinations of ligands binding (SPI or Vein or both) and express/receive different levels of inhibitory inputs (Aos, Sty, Cbl, Kek). The 
signalling pathway is characterized by no signalling, medium or high signalling process designed by multi-valued nodes. 
We consider five main wild-type cellular situations: 
i. Cells secreting ligands but lacking Der activation (inhibition of Der), leading to no 
signalling. 
ii. Cells receiving medium signal with SPI expressed at level 1 and/or Vein expressed also at 
level 1, leading to medium signalling. 
iii. Cells receiving SPI at level of expression 1 (and/or Vein expressed at level 1) and in 
presence of an inhibitor (e.g. STY, AOS, or KEK), leading to no signalling. 
iv. Cells receiving SPI at level of expression 2 in the absence of inhibitors, leading to high 
signalling. 
v. Cells receiving SPI at level of expression 2 (and/or Vein expressed at level 1) in presence of 
an inhibitor (e.g. STY, AOS, or KEK,...), leading only to medium signalling.


Species
- Spitz: symbol Spi; levels 0-1; fixed. The primary DER activating ligand is SPI (Spitz). SPI is responsible for DER activation in most tissues.  SPI is produced as an inactive membrane precursor and is ubiquitously expressed. The active secreted form of Spitz is produced by tightly regulated cleavage of the membrane-bound precursor.Even when expressed at high levels, the precursor form is inactive. The spatial and temporal pattern of DER activation thus depends on the regulated processing of SPI. SPI precursor is normally retained in the endoplasmic reticulum, before trafficking from the endoplasmic reticulum to the Golgi compartme
- Epidermal growth factor receptor: symbol Egfr; levels 0-1. DER (Drosophila Epidermal growth factor Receptor homolog), has been shown to fulfill multiple roles during  development. In the embryo, it plays a role in the establishment of ventral ectodermal fates and differentiation of the midline glial cells (Raz and Shilo, 1991, 1992), Malpighian tubule development (Baumann and Skaer, 1993), germ-band retraction, and head development (Schejter and Shilo, 1989; Clifford and Schiipbach 1990).  During imaginal disc development, DER was shown to be essential for the proliferation of disc cells (Clifford and  Schfpbach, 1990), vein and bristle formation in t
- Rolled or MAPK, dpERK: symbol Rl; levels 0-1. Rolled (RL) is essential to the proper functioning of the RAS signalling pathway. After phosphorylation by  DSOR1 and translocation in the nucleus, RL phosphorylates PNT, enabling it to activate pathway target genes.   Cells with a loss of function in rolled, as expected, produce the same cell-death phenotype as seen in an EGF loss of function [43]
- anterior open, yan: symbol Aop; levels 0-1
- Pointed: symbol Pnt; levels 0-1
- ind: levels 0-1
- vnd: levels 0-1. ﻿We find that in vnd embryos, intermediate column markers are ectopically expressed in the ventral column. Ind is detected in both ventral and intermediate column neuroectoderm (Fig. 3B; Table 1) and neuroblasts (Fig. 3E; Table 1), although because some ventral neuroblasts do not form in vnd embryos, the intermediate column neu- roblasts often shift to a more ventral position (Fig. 3E). The intermediate column marker Huckebein is also de- tected in both the ventral and intermediate columns of row 3 neuroectoderm (Fig. 3H; Table 1) and neuroblasts (13% in the ventral column; n = 311 hemisegment
- msh: levels 0-1. ﻿where the msh domain is patterned due to repression of dpp  ﻿Strong repression of ind in dorsal neuro- ectodermal cells near the epidermal source of Dpp relieves Ind-dependent repression ofmsh in adorsal-most stripe ofneuroectodermal cells. Con- sistent with these genetic findings, biochemical studies have identified SEs mediating BMP re- pression in cis-regulatory modules (CRMs) of the msh versus ind genes. Mad/Med/Shn complexes bind with higher affinity to an SE site in the ind CRM than to those in the msh CRM (37). This difference in binding affinities is relevant in vivo because replacing
- Aos: levels 0-1; fixed
- pGro: levels 0-1
- Gro: levels 0-1
- Hh exterior input: symbol Hh; levels 0-1. Hedgehog (Hh) is a segment polarity gene (Nusslein- Volhard and Wieschaus, 1980; Lee et al., 1992) encoding a 47-kD protein that undergoes an intramolecular cleavage to yield a mature, N-terminal signaling polypeptide. Binding of Hh to Patched (Ptc) initiates pathway response (Michelson et al., 2003).
- Ci: symbol Ci_act; levels 0-2. Cubitus interruptus (Ci) is the downstream transcription factor of Hh signalling (Hosono et al., 2003).  Ci exists in an activatory and an inhbitory forms.  Th node Ci here represents the activatory form. Hh signalling prmotes promotes the development of VM and FB via Ci (Azpiazu et al., 1996 ; Reichmann et al.,1998).
- Patched: symbol Ptc; levels 0-1. In the embryo, the distribution of Hh is regulated by the receptor Patched (Ptc).  In the absence of Hh binding, Ptc suppresses the function of Smoothened (Smo) (Taipale et al., 2002).  ﻿Although Ptc represses gsb expression in row 4 cells, this regulatory interaction is absent in row 5 cells and both genes are expressed.  ﻿Although Ptc represses gsbexpression in row 4 cells, this regulatory interaction is absent in row 5 cells and both genes are expressed (Fig. 4). The ability of cells in row 5 to express gsb, in spite of the presence of Ptc, enables these cells to assume row 5 rather than ro
- Wg: levels 0-1. The canonical Wnt signaling pathway is initiated by the binding of a Wnt ligand to a frizzled family receptor on the cell surface. Activation of the pathway leads to the inhibition of cytoplasmic β-catenin (arm) degradation and its subsequent accumulation in the nucleus, where it regulates the transcription of target genes. (Adapted from FBrf0218499 and FBrf0223299).  One important function of wg is to ensure stable expression of the homeotic selector gene engrailed (en) in the posterior of each segment (Bejsovec and Martinez-Arias, 1991; Hemskerk et al., 1991). In addition, wg expression is n
- Frizzled: symbol Fz; levels 0-1
- En: levels 0-1
- Gsb: levels 0-1
- Hkb_1: levels 0-1. Hkb, a TF, is required for a variety of differentiated neuronal properties, including axon guidance and neurotransmitter synthesis. Both Wg and Hh activate hkb expression in the neuroectoderm and NBs, and multiple repressors act to restrict its expression. En is expressed in neuroectodermal rows 6/7 and partially represses hkb expression in those rows; Gsb is expressed in NB rows 5 and 6, and represses hkb expression in specific NBs (e.g., NB 5-3; McDonald and Doe 1997). In principle, the combined action of D–V and A–P patterning genes not only directs the formation of a NB by activating prone
- Arm: levels 0-1. As an immediate early response to Wg binding, receiving cells increase their levels of cytoplasmic Armadillo (Arm) protein, the fly homologue of vertebrate β-catenin (Riggleman et al., 1990; Peifer et al, 1994; Willert and Nusse, 1998). The accumulation of cytoplasmic Arm correlates with a change in its phosphorylation state and appears to be based upon a modulation in Arm protein stability rather than an increase in its synthesis (van Leuven et al., 1994; Pai et al., 1997)  Arm functions in Wg signaling by binding the transcription factor dTCF/pangolin and acting as a transcriptional coactiva
- Wg_ex: levels 0-1; fixed
- Neural_identity: levels 0-1. ﻿the interaction between ptc, gsb, wg, and en/inv genes appears to occur only during neuroblast identity specification and not during neuroblast formation.  ﻿This is indicated by studies showing that, although the loss of NB4-2 identity in ptc mutants (in 70% of the hemisegments) is rescued by a simultaneous elimination of gsb, the failure in the formation of NB4-2 (in the remaining 30% of the hemisegments) is not.(20
- Hh: symbol Hh_ex; levels 0-1; fixed
- Dsh: levels 0-1
- Ci: symbol Ci_rep; levels 0-1. Cubitus interruptus (Ci) is the downstream transcription factor of Hh signalling (Hosono et al., 2003).  Ci exists in an activatory and an inhbitory forms.  Th node Ci here represents the activatory form. Hh signalling prmotes promotes the development of VM and FB via Ci (Azpiazu et al., 1996 ; Reichmann et al.,1998).
- Smo: levels 0-2
- Pka: levels 0-1

Logical rules
- Epidermal growth factor receptor: level 1 if Spi and not Aos; otherwise 0
   inputs: Aos (inhibits), Spitz (activates)
   PMID 2515109, PMID 1820687, PMID 1576953, PMID 18369317
- Rolled or MAPK, dpERK: level 1 if Egfr; otherwise 0
   inputs: Epidermal growth factor receptor (activates)
   PMID 16600911
- anterior open, yan: level 1 if not Rl; otherwise 0
   inputs: Rolled or MAPK, dpERK (inhibits)
- Pointed: level 1 if Rl; otherwise 0
   inputs: Rolled or MAPK, dpERK (activates)
- ind: level 1 if not vnd and not Gro and En; otherwise 0
   inputs: Gro (inhibits), En (activates), vnd (inhibits)
- vnd: level 1 if Pnt and not ind; otherwise 0
   inputs: Pointed (activates), ind (inhibits)
- msh: level 1 if Ci_act:2 and not vnd and not ind; otherwise 0
   inputs: Ci (Ci_act) (activates), vnd (inhibits), ind (inhibits)
- pGro: level 1 if Rl or pGro; otherwise 0
   inputs: Rolled or MAPK, dpERK (activates), pGro (activates)
- Gro: level 1 if not pGro; otherwise 0
   inputs: pGro (inhibits)
- Hh exterior input: level 1 if En and not Ci_rep; otherwise 0
   inputs: Ci (Ci_rep) (inhibits), En (activates)
   PMID 6776413, PMID 1394430, PMID 12881613
- Ci (Ci_act): level 2 if Smo:2 and Dsh; otherwise 0
   inputs: Smo (activates), Dsh (activates)
   PMID 8985186, PMID 9435291
- Patched: level 1 if Ci_act:2 and not En and not Hh_ex; level 1 if active inputs are exactly {}; otherwise 0
   inputs: Ci (Ci_act) (activates), En (inhibits), Hh (inhibits)
   PMID 12192414
- Wg: level 1 if Ci_act:2; otherwise 0
   inputs: Gsb (activates), Ci (Ci_act) (regulates)
   PMID 8985186, PMID 10355030
- Frizzled: level 1 if Wg_ex; otherwise 0
   inputs: Wg_ex (activates)
   PMID 7781903, PMID 8582292
- En: level 1 if Arm or En or Ci_act:2; otherwise 0
   inputs: Ci (Ci_act) (activates), Arm (activates), En (activates)
- Gsb: otherwise 0
   inputs: Wg_ex (activates)
- Hkb_1: level 1 if not En; otherwise 0
   inputs: En (inhibits)
- Arm: level 1 if Dsh; otherwise 0
   inputs: Dsh (activates)
- Neural_identity: level 1 if Gsb or msh or ind or vnd or Hkb_1; otherwise 0
   inputs: Gsb (activates), msh (activates), Hkb_1 (activates), vnd (activates), ind (activates)
- Dsh: level 1 if Fz; otherwise 0
   inputs: Frizzled (activates)
- Ci (Ci_rep): level 1 if Pka and not Dsh; otherwise 0
   inputs: Dsh (inhibits), Pka (activates)
   PMID 8985186, PMID 9435291
- Smo: level 2 if not Ptc; otherwise 0
   inputs: Patched (inhibits)
- Pka: level 1 if not Smo; otherwise 0
   inputs: Smo (inhibits)